# knrl, knirps-like (Drosophila melanogaster)

Lipid-related gene in the LIPID MAPS Proteome Database (LMP008994). Gene ID 40285. UniProt P13054.

Synonyms: CG4761; Dmel\CG4761; Knrl; NR0A2
Alternate names: CG4761-PA; Knirps-related; knirps related; knirps-like; knrl-PA
Map Location: 77D4-77E1
Similarity: Belongs to the nuclear hormone receptor family. NR0 subfamily. {ECO:0000305}.
Similarity: Contains 1 nuclear receptor DNA-binding domain. {ECO:0000255 PROSITE-ProRule:PRU00407}.
Subcellular Location: Nucleus.
Reactome pathways: Nuclear Receptor transcription pathway; PPARA activates gene expression; REV-ERBA represses gene expression; RORA activates circadian gene expression
GO function: ligand-activated sequence-specific DNA binding RNA polymerase II transcription factor activity (NAS); sequence-specific DNA binding (IEA); steroid hormone receptor activity (IEA); zinc ion binding (IEA)
GO process: branched duct epithelial cell fate determination, open tracheal system (TAS); epithelial cell migration, open tracheal system (TAS); intracellular receptor signaling pathway (NAS); open tracheal system development (TAS); regulation of mitosis (IMP); regulation of tube size, open tracheal system (TAS)
GO component: nucleus (IEA)
Domains: Nuclear hormone receptor, ligand-binding; Zinc finger, NHR/GATA-type; Zinc finger, nuclear hormone receptor-type